Pathway figure: Effects and related mechanism of alpha-adrenergic receptor inhibitor phentolamine in a rabbit model of acute pulmonary embolism combined with shock
Paper: Effects and related mechanism of alpha-adrenergic receptor inhibitor phentolamine in a rabbit model of acute pulmonary embolism combined with shock. Yuting Wang, et al. Eur J Med Res. 2022;27:238. PMC9641939, F6
Possible Homo sapiens genes, matched automatically to the figure's text: PLN, CA1, AR

Caption: Mechanism of alpha-adrenergic receptor signaling pathway. APE, acute pulmonary embolism; PASMC, pulmonary artery smooth muscle cell; NE, norepinephrine; PLC, phospholipase C; IP3, inositol 1,4,5-trisphosphate; PKA, protein kinase A; SERCA2, sarcoplasmic reticulum Ca2+-ATPase; PLN, phospholamban; CaM, calmodulin; MLCK, myosin light chain kinase; MLC, myosin light chain; PTL, phentolamine; SR, sarcoplasmic reticulum
